# Heterotrimeric G protein complex (GNAI1, GNB1, GNG12)

Organism: Homo sapiens
Source: CORUM
Cell line: Sf9 cells
Purification: coimmunoprecipitation
Reference: PMID 25733868

Subunits (3):
- GNAI1 (G protein subunit alpha i1): Guanine nucleotide-binding protein G(i) subunit alpha-1
- GNG12 (G protein subunit gamma 12): Guanine nucleotide-binding protein G(I)/G(S)/G(O) subunit gamma-12
- GNB1 (G protein subunit beta 1): Guanine nucleotide-binding protein G(I)/G(S)/G(T) subunit beta-1

Synonyms: GNAI1-GNB1-GNG12 complex; G protein alpha-beta-gamma trimer; G-protein alphai1-beta1-gamma12 complex
Functions: heterotrimeric G-protein complex; signal transduction; regulation of G protein-coupled receptor signaling pathway
